Category: Henle layer
Organism: Homo sapiens
Source: UniProt tissue, tissue

Members (4):
1. KRT25, KRT27, KRT28, KRT74